FMN biosynthesis in Rhodococcus opacus (Nocardia opaca)

Class: Cofactor biosynthesis

Sub-pathway: FMN from riboflavin (ATP route)
Step 1 of 1: Putative bifunctional riboflavin kinase/FMN adenylyltransferase, gene ribF, UniProt O84990, EC 2.7.1.26, 2.7.7.2
  riboflavin + ATP = FMN + ADP + H(+) [RHEA:14357]
  FMN + ATP + H(+) = FAD + diphosphate [RHEA:17237]
  Evidence for the pathway: by similarity
